A KEGG ortholog group

[Pathways]
* Two-component system (map02020)

[Functional classification]
* KEGG Orthology (KO) > Brite Hierarchies > Protein families: signaling and cellular processes > Two-component system
* Two-component system > CitB family > MalK-MalR (malate transport)

This ortholog is two-component system, CitB family, response regulator MalR.
KEGG ortholog K11615
Symbol: malR

[Genes in model organisms]
* Bacillus subtilis subsp. subtilis 168: yufM

[Cross-references]
* COG: COG4565
* GO: 0000156

[References]
* Doan T et al. The Bacillus subtilis ywkA gene encodes a malic enzyme and its transcription is activated by the YufL/YufM two-component system in response to malate. Microbiology 149:2331-43 (2003) PMID:12949160 [Bacillus]
* Tanaka K et al. The Bacillus subtilis YufLM two-component system regulates the expression of the malate transporters MaeN (YufR) and YflS, and is essential for utilization of malate in minimal medium. Microbiology 149:2317-29 (2003) PMID:12949159 [Bacillus]
